Caprin1: innate immunity interactions
Curated in InnateDB. Organism: Mus musculus.

Stat4 interacts with Caprin1 (transcriptional regulation; Caprin1 dna). chromatin immunoprecipitation array, CD4-positive helper T cell, PMID 19710469